# TESK1 (testis associated actin remodelling kinase 1)

Organism: Homo sapiens
Source: Phospho.ELM

Substrates and sites (1):
- CFL1 (cofilin 1): S3 MASGVAVSDGVIK; PMID 11418599
